NDUFA9 (NADH:ubiquinone oxidoreductase subunit A9)
Homo sapiens, PhosphoSitePlus regulatory sites

Protein type: EC 1.6.5.3; EC 1.6.99.3; Energy Metabolism - oxidative phosphorylation; Mitochondrial; Oxidoreductase
UniProt: Q16795

Modified sites with a known effect (1):
- K189 acetylation: RNKAVGEkVVRDAFP | domain Epimerase | function: activity, inhibited | note: inhibits Complex 1 activity | PMID 27508876
